Text mining of the figure suggests these Homo sapiens genes: AIMP2, TNF, IL6, LRG1, MAPK1, MAPK3, MAPK11, MAPK12, MAPK13, MAPK14, MAPK8, MAPK9, MAPK10, CRK, GRAP2, AHSA1, POLDIP2, IL4, IL10

Caption: The mechanism graph of the regulatory network of BMSC-derived EVs delivering miR-129-5p in IDD. MSC-derived EVs deliver miR-129-5p to NP cells, which binds to 3′UTR of LRG1 to inhibit LRG1 expression, thus attenuating activation of the p38 MAPK signaling pathway. By this mechanism, miR-129-5p arrests M1 polarization of macrophages, while promoting M2 polarization to release anti-inflammatory factors, ultimately preventing NP cell apoptosis and alleviating IDD progression.
Paper: microRNA-129-5p shuttled by mesenchymal stem cell-derived extracellular vesicles alleviates intervertebral disc degeneration via blockade of LRG1-mediated p38 MAPK activation. Shaoqian Cui, et al. J Tissue Eng. 2021 Jan-Dec;12:20417314211021679. PMC8330460, F7
Pathway figure: microRNA-129-5p shuttled by mesenchymal stem cell-derived extracellular vesicles alleviates intervertebral disc degeneration via blockade of LRG1-mediated p38 MAPK activation
